glucose-1-phosphate cytidylyltransferase
Rhea reaction RHEA:18213

Enzyme classification: EC 2.7.7.33, glucose-1-phosphate cytidylyltransferase
Equation: alpha-D-glucose 1-phosphate + CTP + H(+) = CDP-D-glucose + diphosphate
Left side:
- alpha-D-glucose 1-phosphate [α-D-glucose 1-phosphate(2−)]: CHEBI:58601; formula C6H11O9P, charge -2; SMILES O=P([O-])([O-])O[C@H]1O[C@H](CO)[C@@H](O)[C@H](O)[C@H]1O
- CTP [CTP(4−)]: CHEBI:37563; formula C9H12N3O14P3, charge -4; SMILES Nc1ccn([C@@H]2O[C@H](COP(=O)([O-])OP(=O)([O-])OP(=O)([O-])[O-])[C@@H](O)[C@H]2O)c(=O)n1
- H(+) [hydron]: CHEBI:15378; formula H, charge 1; SMILES [H+]
Right side:
- CDP-D-glucose [CDP-D-glucose(2−)]: CHEBI:58660; formula C15H23N3O16P2, charge -2; SMILES Nc1ccn([C@@H]2O[C@H](COP(=O)([O-])OP(=O)([O-])OC3O[C@H](CO)[C@@H](O)[C@H](O)[C@H]3O)[C@@H](O)[C@H]2O)c(=O)n1
- diphosphate [diphosphate(3−)]: CHEBI:33019; formula HO7P2, charge -3; SMILES O=P([O-])([O-])OP(=O)([O-])O
Reaction SMILES (left to right): O=P([O-])([O-])O[C@H]1O[C@H](CO)[C@@H](O)[C@H](O)[C@H]1O.NC1=NC(=O)N([C@@H]2O[C@H](COP(=O)([O-])OP(=O)([O-])OP(=O)([O-])[O-])[C@@H](O)[C@H]2O)C=C1.[H+]>>NC1=NC(=O)N([C@@H]2O[C@H](COP(=O)([O-])OP(=O)([O-])OC3O[C@H](CO)[C@@H](O)[C@H](O)[C@H]3O)[C@@H](O)[C@H]2O)C=C1.O=P([O-])([O-])OP(=O)([O-])O
Status: approved, chemically balanced.
Gene Ontology function: GO:0047343 glucose-1-phosphate cytidylyltransferase activity
Cross-references: MetaCyc 2.7.7.33-RXN; KEGG R00956

Enzymes curated in Swiss-Prot (3 proteins, 3 organisms):
- Salmonella typhi: rfbF, Glucose-1-phosphate cytidylyltransferase (Q8Z5I4; experimental; PMID:15634670)
- Bacillus subtilis (strain 168): yfnH, Probable glucose-1-phosphate cytidylyltransferase (O06486)
- Salmonella typhimurium (strain LT2 / SGSC1412 / ATCC 700720): rfbF, Glucose-1-phosphate cytidylyltransferase (P26396)

Literature: PMID:15634670, PMID:15292268
